Organism: Arabidopsis thaliana
Source: AraCyc PMN 17

Reaction steps:
1. selenate + ATP + 2 H+ => adenosine 5'-phosphoselenate + pyrophosphate (EC 2.7.7.4)
   enzyme: selenate adenylyltransferase, encoded by APS1 (AT3G22890); evidence: PMID 8058839. Note: APS1 is primarily recognized for catalyzing the first step in the essential sulfur assimilatory pathway in Arabidopsis thaliana col [PMID 8058839]. However, it has also been shown that over-expression of this enzyme can also lead to increased selenate reduction both in Arabidopsis thaliana col and in Brassica juncea [PMID 9880353, 15941393].
2. adenosine 5'-phosphoselenate + 2 glutathione => selenite + AMP + glutathione disulfide + 3 H+ (EC 1.8.4.9)
   no enzyme is linked to this step in the database
3. selenite + 4 glutathione + 2 H+ => selenodiglutathione + glutathione disulfide + 3 H2O (spontaneous)
4. selenodiglutathione + NADPH + H+ => glutathioselenol + glutathione + NADP+ (EC 1.8.1)
   no enzyme is linked to this step in the database
5. glutathioselenol + NADPH + H+ => hydrogen selenide + glutathione + NADP+ (EC 1.8.1)
   no enzyme is linked to this step in the database

Genes (2): APS1, APS3

Pathway name: selenate reduction III

Identifier: PWY-6932
Pathway class: Selenium Metabolism
Linked pathways: hydrogen selenide -> seleno-amino acid biosynthesis (plants); adenosine 5'-phosphosulfate -> sulfate activation for sulfonation; hydrogen sulfide -> L-cysteine biosynthesis I
References: PMID 5073745, 9653199, 15941393, 16307305, 9880353, 16661667, 328009, 15012198, 19309459, 9701603, 12753978

Summary:
Supporting evidence for this pathway in Arabidopsis thaliana col: This pathway is on the list of Accept-If-Predicted Pathways (AIPP) generated for the COMET project, which includes pathways that are present widely throughout the plant kingdom. The AIPP list contains pathways that are automatically accepted if they are predicted for any plant species database. However, AIPP pathways are not automatically imported into databases if they are not predicted by the Pathologic program. Summary from MetaCyc: General Background Selenium is an essential micronutrient for animals and humans but has not yet been proven to be an essential micronutrient for land plants [PMID 11683552, 16307305]. There is evidence, however, of Chlamydomonas proteins that contains a L-selenocysteine residue suggesting that algal species might also require Se0 [PMID 17105189, 12110581]. The health requirement of Se0 for humans and animals can be met by crops and forage plants that contain selenocompounds. Helianthus annuus among the oilseed crops was shown to be a good source for this micronutrient [PMID 15012198]. Despite its importance as a micronutrient, higher concentrations of Se0 are toxic to humans, other animals, and plants largely because transporters and enzymes involved in sulfur and sulfo-compound metabolism can often erroneously substitute Se0 for sulfur and can misincorporate seleno-amino acids into proteins [PMID 21913064, 12753978, 16661781]. In general, plants take up both selenate and selenite from soil. A series of reduction steps converts selenate to selenide / hydrogen selenide and this is assimilated into the seleno-amino acids L-selenocysteine and L-selenomethionine [PMID 19309459]. About This Pathway In many plant species the metabolism of selenium appears to mirror the metabolism of sulfur and often uses the same enzymes. Therefore, although this pathway has not been completely elucidated in plants, it has been built based on the comparable reductive sulfur assimilation pathway found in plants [PMID 16307305]. As in the sulfur reduction pathway, the ATP sulfurylase enzyme appears to catalyze the first step in selenium reduction. This claim is supported by the finding that overexpression of an Arabiopsis ATP sulfurylase promotes selenate reduction [PMID 9880353, 15941393]. The second step in the pathway is still being investigated. There is evidence for non-enzymatic conversion of adenosine 5'-phosphoselenate to selenite in vitro [PMID 328009], but selenite reductase activity has been observed in planta and has been measured in a number of selenium hyperaccumulators [PMID 15941393]. The latter part of the pathway is believed to differ from the parallel sulfur pathway. To date, there is no evidence that a sulfite reductase enzyme is needed to catalyze the transformation of selenite to hydrogen selenide in plants. Rather, evidence collected using pea chloroplasts suggests that this reaction can proceed non-enzymatically and uses both glutathione and NADPH as reducing agents. Expected intermediates are glutathioselenol and glutathioselenol. Analyses of the overall reduction of selenate to organic selenium suggest that the first step of selenate reduction is rate-limiting [PMID 9701603]. This pathway is believed to occur in the choloroplast [PMID 12753978].
